Protein: Rrad (RRAD, Ras related glycolysis inhibitor and calcium channel regulator)
Species: Rattus norvegicus
Database: PhosphoSitePlus regulatory sites
Protein type: G protein; G protein, monomeric; G protein, monomeric, RGK
UniProt: NP_445790

Modified sites with a known effect (4):
- S25 phosphorylation: ERDRRRGsTPWGPAP | function: activity, induced | note: induces CaV1.2 activity | PMID 36215501
- S38 phosphorylation: APPLHRRsMPVDERD | function: activity, induced | note: induces CaV1.2 activity | PMID 36215501
- S272 phosphorylation: AGTRRREsLGKKAKR | function: activity, induced | note: induces CaV1.2 activity | PMID 36215501
- S300 phosphorylation: AFRAKSKsCHDLSVL | function: activity, induced | note: induces CaV1.2 activity | PMID 36215501
